Organism: Nocardiaceae
Source: RegPrecise 3
Regulator type: Transcription factor
Regulation mode: repressor
Genomes: Rhodococcus sp. RHA1 (5 genes); Rhodococcus erythropolis PR4 (5 genes); Nocardia farcinica IFM 10152 (5 genes); Rhodococcus opacus B4 (4 genes)
Most common sites: TTGGCACTCTCACGTATAGAGTGCCAA, CTGGCACTCTCGGGTGCCGAGTGCTAA, TTGGCACTGTCGACTGTAGAGTGCTAA, CTTGCACTCACCCTGTCCGAGTGCTAA, TTGGCACTCACGACGCGTGAGTGCCAG, CTTGCACTCGGCACGCTCGAGTGCTAA

Regulated gene orthologs, most conserved first:
- groS (Heat shock protein 60 family co-chaperone GroES): 4 of 4 genomes (RHA1_ro06189, RER_19230, nfa8860, ROP_62490)
- groL (Heat shock protein 60 family chaperone GroEL): 4 of 4 genomes (RHA1_ro06190, RER_19240, nfa8870, ROP_62500)
- COG2331 (conserved hypothetical protein): 4 of 4 genomes (RHA1_ro05630, RER_43910, nfa49550, ROP_56950)
- groL2 (Heat shock protein 60 family chaperone GroEL): 4 of 4 genomes (RHA1_ro02146, RER_15260, nfa52750, ROP_18630)
- hsp18 (Small heat shock protein 18): 3 of 4 genomes (RHA1_ro06632, RER_12450, nfa8400)

Regulog: HrcA - Nocardiaceae
Biological process: Heat shock response
Effector: Heat shock
Regulator family: HrcA
